The Biomimetic Charged Nanocone (BMCNC) Family (TC 1.D.129)
===========================================================

Transporter Classification Database family. Class 1: Channels/Pores; subclass 1.D: Non-Ribosomally Synthesized Channels.

The Biomimetic Charged Nanocone (BMCNC) Family

Artificial counterparts of conical-shaped transmembrane protein channels are of interest in biomedical sciences for biomolecule detection and selective ion permeation based on ionic size and/or charge differences. However, industrial-scale applications such as seawater desalination, separation of mono- from divalent cations, and treatment of highly-saline industrial waste effluents are still challenging for such biomimetic channels. Shehzad et al. 2019 used a simple monomer seeding experimental approach to grow ionically conductive biomimetic charged nanocone pores at the surface of an acid-functionalized membrane. These readily scalable nanocone membranes enable ultra-fast cation permeation (Na+ = 8.4× vs. Mg2+ = 1.4×) and high ion charge selectivity (Na+ /Mg2+ = 6×) compared to the commercial state-of-the-art permselective membrane (CSO, Selemion, Japan) owing to negligible surface resistance and positively charged conical pore walls.

The electric field-driven transport of ions through supported mesoporous gamma-alumina membranes has been investigated, and the influence of ion concentration, ion valency, pH, ionic strength, and electrolyte composition on transport behavior was determined (Schmuhl et al. 2004). The permselectivity of the membrane was found to be highly dependent on the ionic strength. When the ionic strength was sufficiently low for electrical double-layer overlap to occur inside the pores, the membrane was found to be cation-permselective, and the transport rate of cations could be tuned by variation of the potential difference over the membrane. The cation permselectivity may be due to the adsorption of anions onto the pore walls, causing a net negative immobile surface charge density, and consequently, a positively charged mobile double layer. The cation transport mechanism was interpreted in terms of a combination of Fick diffusion and ion migration. By variation of the potential difference over the membrane, the transport of double-charged cations, e.g., Cu2+, could be controlled accurately, effectively resulting in on/off tunable transport. In the absence of double-layer overlap at high ionic strength, the membrane was found to be nonselective (Schmuhl et al. 2004).

Highly cation permselective metal-organic framework (MOF) membranes are desirable for the extraction of valuable metal cations. A simple and readily scalable method has been developed for the controlled in situ smart growth of UiO-66-NH2 into leaf-like nanostructures with tunable density of the leaves and the surface layer thickness (Xu et al. 2019). The self-assembly approach reproducibly fabricates seamless, ultrathin (<500 nm) UiO-66-NH2 membranes at the surface of anodic aluminum oxide. The membranes contain nanosized interstices among the MOF leaves, which enable maximal admission of ions within the membrane, and angstrom-sized inherent pores in every single UiO-66-NH2 crystal, which efficiently regulate the cation permselectivity. Consequently, the highest ever reported cation separations (Na+ /Mg2+ >200 and Li+ /Mg2+ >60) and excellent membrane stability during five sequential electrodialysis cycles are achieved. These characteristics position the fabricated MOF membranes as potential candidates for efficient extraction of pure lithium and sodium ions from salt lakes and seawater, respectively (Xu et al. 2019).

Water scarcity and inadequate membrane selectivity have spurred interest in biomimetic desalination membranes, in which biological or synthetic water channels are incorporated in an amphiphilic bilayer. As low channel densities (0.1 to 10%) are required for sufficient water permeability, the amphiphilic bilayer matrix plays a critical role in separation performance. Werber and Elimelech 2018 determined selectivity limits for biomimetic membranes by studying the transport behavior of water, neutral solutes, and ions through the bilayers of lipid and block-copolymer vesicles and projecting performance for varying water channel densities. Defect-free biomimetic membranes would have water/salt permselectivities ~108-fold greater than current desalination membranes. In contrast, the solubility-based permeability of lipid and block-copolymer bilayers (extending Overton's rule) will result in poor rejection of hydrophobic solutes. Defect-free biomimetic membranes thus offer great potential for seawater desalination and ultrapure water production (Werber and Elimelech 2018).